[(1->3)-alpha-D-glucosyl](n+1) (cpd43337) in ModelSEED biochemistry

Formed in:
- UDP-glucose + [(1->3)-alpha-D-glucosyl](n) <=> UDP + H+ + [(1->3)-alpha-D-glucosyl](n+1) (rxn49300)
- Sucrose + [(1->3)-alpha-D-glucosyl](n) <=> D-Fructose + [(1->3)-alpha-D-glucosyl](n+1) (rxn54609)